Pathway: lipopolysaccharide biosynthesis
Organism: Francisella tularensis subsp. tularensis (strain WY96-3418)

Class: Bacterial outer membrane biogenesis

Member: 3-deoxy-manno-octulosonate cytidylyltransferase, gene kdsB (FTW_0620), UniProt A4IX75, EC 2.7.7.38
  3-deoxy-alpha-D-manno-oct-2-ulosonate + CTP = CMP-3-deoxy-beta-D-manno-octulosonate + diphosphate [RHEA:23448]
  Location: Cytoplasm
  Evidence for the pathway: by sequence model
